Pathway figure: Anti-adaptor regulation of RpoS degradation
Paper: Trouble is coming: Signaling pathways that regulate general stress responses in bacteria. Susan Gottesman. J Biol Chem. 2019 Aug 2;294(31):11685-11700. PMC6682744, F4

Caption: Anti-adaptor regulation of RpoS degradation. A, three differently characterized anti-adaptors are shown in green, with their known upstream transcriptional regulators. The regulator mediating the response to DNA damage is not known. B, pathway for adaptor-mediated degradation of RpoS and anti-adaptor regulation of this process is shown. RpoS (σS) is shown in yellow. Adaptor RssB is shown in blue, both in phosphorylated and unphosphorylated form. The ClpXP protease is shown in gray; the details of binding of RpoS and RssB to ClpXP are not fully understood.
